Malonyl-CoA biosynthesis in Colwellia psychrerythraea (strain 34H / ATCC BAA-681) (Vibrio psychroerythus)

Class: Lipid metabolism

Sub-pathway: malonyl-CoA from acetyl-CoA
Step 1 of 1: Acetyl-coenzyme A carboxylase carboxyl transferase subunit alpha, gene accA (CPS_1571), UniProt Q485F2, EC 2.1.3.15
  N(6)-carboxybiotinyl-L-lysyl-[protein] + acetyl-CoA = N(6)-biotinyl-L-lysyl-[protein] + malonyl-CoA [RHEA:54728]
  Location: Cytoplasm
  Evidence for the pathway: by sequence model
Step 1 of 1: Acetyl-coenzyme A carboxylase carboxyl transferase subunit beta, gene accD (CPS_3802), UniProt Q47XK5, EC 2.1.3.15
  N(6)-carboxybiotinyl-L-lysyl-[protein] + acetyl-CoA = N(6)-biotinyl-L-lysyl-[protein] + malonyl-CoA [RHEA:54728]
  Cofactors: Zn(2+)
  Location: Cytoplasm
  Evidence for the pathway: by sequence model
